Text mining of the figure suggests these Homo sapiens genes: CAT, PRDX2, UCP2

Caption: Schematic figure highlighting the complex cellular redox pathways involved in successful neonatal transitioning at birth. Free Radical Scavenging: Superoxide dismutase 1 (SOD1) scavenges oxygen free radicals while catalase (CAT) converts hydrogen peroxide to water and oxygen.Thioredoxin System: Peroxidredoxins reduce hydrogen peroxide by transferring electrons from thioredoxin (TRX) via PRDX2 or another donor such as glutathione via PRDX6 []Nrf2 Signaling Pathway: Increased levels of ROS within the cellular milieu lead to an uncoupling and subsequent activation of Nrf2. Nrf2 then translocates to the nucleus, binds to ARE, and causes the upregulation of antioxidant genes such as glutathione transferase (GST), thioredoxin 1 (TR1), and NADPH:quinone oxidoreducatse-1 (NQO1) [].Mitochondrial Dysfunction: Activation of UCP2 in the inner mitochondrial membrane diminishes the protonmotive force, attenuates mitochondrial ROS production, and reduces cellular oxidative stress damage [].
Paper: Cord Blood Genomic Analysis Highlights the Role of Redox Balance. Jill L. Maron, et al. Free Radic Biol Med. ;49(6):992-996. PMC2921475, F1
Pathway figure: Cord Blood Genomic Analysis Highlights the Role of Redox Balance
